ARSG (Homo sapiens): relations recorded in HumanCyc
These relations were computed from reaction records, so a cited paper may support only one of the underlying steps.

ARSG catalyses a step that follows the step catalysed by SULT1A2 [PMID 447677]; SULT2A1 [PMID 10854859, 11377982]; SULT2B1 [PMID 9799594, 16855051].
ARSG catalyses a step that precedes the step catalysed by HSD3B1 [PMID 2770297]; HSD3B2 [PMID 2770297]; PAPSS1 [PMID 9668121]; PAPSS2 [PMID 9668121]; SULT1A2 [PMID 447677]; SULT2A1 [PMID 10854859, 11377982]; SULT2B1 [PMID 9799594, 16855051].
ARSG controls consumption of aryl sulfate; dehydroepiandrosterone sulfate(1-).
ARSG controls production of dehydroepiandrosterone; phenols; sulfate.